Reaction: N(4)-{alpha-D-Man-(1->2)-alpha-D-Man-(1->2)-alpha-D-Man-(1->3)-[alpha-D-Man-(1->2)-alpha-D-Man-(1->3)-[alpha-D-Man-(1->6)]-alpha-D-Man-(1->6)]-beta-D-Man-(1->4)-beta-D-GlcNAc-(1->4)-beta-D-GlcNAc}-L-Asn residue (MNXM62949) + beta-D-mannose (MNXM731842) = an N(4)-[alpha-D-Man-(1->2)-alpha-D-Man-(1->2)-alpha-D-Man-(1->3)-[alpha-D-Man-(1->2)-alpha-D-Man-(1->3)-[alpha-D-Man-(1->2)-alpha-D-Man-(1->6)]-alpha-D-Man-(1->6)]-beta-D-Man-(1->4)-beta-D-GlcNAc-(1->4)-beta-D-GlcNAc]-L-Asn residue (MNXM742294) + H2O (WATER)
Mass and charge balanced.
Compounds:
- N(4)-{alpha-D-Man-(1->2)-alpha-D-Man-(1->2)-alpha-D-Man-(1->3)-[alpha-D-Man-(1->2)-alpha-D-Man-(1->3)-[alpha-D-Man-(1->6)]-alpha-D-Man-(1->6)]-beta-D-Man-(1->4)-beta-D-GlcNAc-(1->4)-beta-D-GlcNAc}-L-Asn residue (MNXM62949; chebi:60629), C68H112N4O52*2, charge 0, SMILES [*]N[C@@H](CC(=O)N[C@@H]1O[C@H](CO)[C@@H](O[C@@H]2O[C@H](CO)[C@@H](O[C@@H]3O[C@H](CO[C@H]4O[C@H](CO[C@H]5O[C@H](CO)[C@@H](O)[C@H](O)[C@@H]5O)[C@@H](O)[C@H](O[C@H]5O[C@H](CO)[C@@H](O)[C@H](O)[C@@H]5O[C@H]5O[C@H](CO)[C@@H](O)[C@H](O)[C@@H]5O)[C@@H]4O)[C@@H](O)[C@H](O[C@H]4O[C@H](CO)[C@@H](O)[C@H](O)[C@@H]4O[C@H]4O[C@H](CO)[C@@H](O)[C@H](O)[C@@H]4O[C@H]4O[C@H](CO)[C@@H](O)[C@H](O)[C@@H]4O)[C@@H]3O)[C@H](O)[C@H]2NC(C)=O)[C@H](O)[C@H]1NC(C)=O)C([*])=O
- beta-D-mannose (MNXM731842; chebi:28563), C6H12O6, charge 0, SMILES OC[C@H]1O[C@@H](O)[C@@H](O)[C@@H](O)[C@@H]1O
- an N(4)-[alpha-D-Man-(1->2)-alpha-D-Man-(1->2)-alpha-D-Man-(1->3)-[alpha-D-Man-(1->2)-alpha-D-Man-(1->3)-[alpha-D-Man-(1->2)-alpha-D-Man-(1->6)]-alpha-D-Man-(1->6)]-beta-D-Man-(1->4)-beta-D-GlcNAc-(1->4)-beta-D-GlcNAc]-L-Asn residue (MNXM742294; chebi:139493), C74H122N4O57*2, charge 0, SMILES [*]N[C@@H](CC(=O)N[C@@H]1O[C@H](CO)[C@@H](O[C@@H]2O[C@H](CO)[C@@H](O[C@@H]3O[C@H](CO[C@H]4O[C@H](CO[C@H]5O[C@H](CO)[C@@H](O)[C@H](O)[C@@H]5O[C@H]5O[C@H](CO)[C@@H](O)[C@H](O)[C@@H]5O)[C@@H](O)[C@H](O[C@H]5O[C@H](CO)[C@@H](O)[C@H](O)[C@@H]5O[C@H]5O[C@H](CO)[C@@H](O)[C@H](O)[C@@H]5O)[C@@H]4O)[C@@H](O)[C@H](O[C@H]4O[C@H](CO)[C@@H](O)[C@H](O)[C@@H]4O[C@H]4O[C@H](CO)[C@@H](O)[C@H](O)[C@@H]4O[C@H]4O[C@H](CO)[C@@H](O)[C@H](O)[C@@H]4O)[C@@H]3O)[C@H](O)[C@H]2NC(C)=O)[C@H](O)[C@H]1NC(C)=O)C([*])=O
- H2O (WATER; mnx:WATER), H2O, charge 0, SMILES [H]O[H]

The same reaction in each source database:
- MetaCyc: Man9GlcNAc2-[protein]  (isomer 9A1,2,3B1,2,3) + H2O => Man8(GlcNAc)2-[protein] (isomer 8A1,2,3B2,3) + beta-D-mannopyranose
- ModelSEED: H2O + Man9GlcNAc2-proteins = beta-D-Mannose + Man8GlcNAc2-protein-A123B23

Names: mannosyl-oligosaccharide 1,2-alpha-mannosidase
EC numbers: 3.2.1.113 (mannosyl-oligosaccharide 1,2-alpha-mannosidase)
Source identifiers: MetaCyc RXN-18923, ModelSEED rxn41618
MetaNetX MNXR184150
